Dsg1a
Organism: Mus musculus
Protein name: Desmoglein-1-alpha

Ligands in cell-cell communication lists:
- Dsc1 (Desmocollin-1): listed by ConnectomeDB2025, NicheNet v1; inferred from the human pair; predicted; PMID 27298358
- Dsc2 (Desmocollin-2): listed by ConnectomeDB2025, NicheNet v1; inferred from the human pair; predicted; PMID 27298358
- Dsc3 (Desmocollin-3): listed by ConnectomeDB2025; inferred from the human pair; PMID 27298358